Pathway figure: Metabolic engineering of astaxanthin‐rich maize and its use in the production of biofortified eggs
Paper: Metabolic engineering of astaxanthin‐rich maize and its use in the production of biofortified eggs. Xiaoqing Liu, et al. Plant Biotechnol J. 2021 Sep;19(9):1812-1823. PMC8428828, F1

Caption: Schematic representation of reconstructed astaxanthin biosynthesis pathways in maize seed. Green indicates the enhancement of early precursor biosynthesis due to the expression of ZmPSY1 and PaCRTI. Grey represents a competitive metabolic pathway that converts lycopene into lutein; we aimed to limit lycopene conversion to lutein by down‐regulating the expression of LCY‐e. Red shows our attempt to produce astaxanthin through the elongation of the β‐carotene biosynthesis pathway. The box with the black dotted outline contains the details of the strategy highlighted in red. Hydroxylases (CBFD/P450/CrtZ) and ketolases (HBFD/BKT/P450) were employed to convert the β‐rings of β‐carotene into 3‐hydroxy‐4‐keto‐β‐rings. GGPS, geranylgeranyl pyrophosphate synthase; LCY‐e, lycopene ɛ‐cyclase; LCY‐b, lycopene β‐cyclase; ABA, abscisic acid.
